Organism: Homo sapiens

Regulation collected from pathway and interaction resources:
1. MAPKAPK2 (MAP kinase-activated protein kinase 2) acts on [this gene product] [PhosphoSite, REACH, RLIMS-P, Sparser; PMID 27280388]
2. AR (Androgen receptor) regulates transcription of [this gene product] [HTRIdb; PMID 20610535]
3. Phosphorylation at Ser65 by MAPKAPK2 [PhosphoSite, REACH, RLIMS-P, Sparser; PMID 27280388]
4. Binding partners, no direction known: DAZ1 [HINT, HPRD, Lit-BM-17, SPIKE; PMID 10857750, 10903443, 12511597, 17145710]; DAZAP2 [HPRD, SPIKE; PMID 10857750, 16713569]; [this gene product] [HPRD, Lit-BM-17; PMID 10903443]; PUM2 [HINT, HPRD; PMID 12511597, 15806553]

Intercellular roles and location: intracellular

Target: DAZL
Identifier: Q92904
Protein name: Deleted in azoospermia-like